Relations of Homo sapiens COL6A1 in Comparative Toxicogenomics Database, through Pathway Commons
This database curates links between chemicals and genes. Its gene-to-gene pairs are inferred by rule, often only because both genes are linked to the same chemical, so the cited papers may not show a direct effect.

COL6A1 has its expression controlled by ABCB4; INS [PMID 28628672]; NOG [PMID 27188386]; TGFB1 [PMID 30165855].
COL6A1 has its state changed by AGL [PMID 24700805, 24802182]; AHR [PMID 8738555, 24802182]; DEK [PMID 24802182, 28558019]; ESR1 [PMID 24802182, 31520823]; FAM66C [PMID 24802182, 34418280]; FGF21 [PMID 15902306, 24802182]; G3BP1 [PMID 24802182, 35945655]; HNF1B [PMID 24802182, 32623698]; IGF1 [PMID 24802182, 29330302]; INS [PMID 3511099, 7956951, 8725009, 8895337, 9589670, 11162573 and 20 more]; KCND2 [PMID 24802182, 34418280]; LPL [PMID 20628023, 24802182]; MIR23B [PMID 24802182, 34418280]; NAT2 [PMID 24802182]; NR0B2 [PMID 22062806, 24802182]; NR1I2 [PMID 24204015, 24802182, 26616219]; NUPR1 [PMID 16822955, 24802182]; PKM [PMID 22574221, 24802182]; PON2 [PMID 16185677, 24802182]; PPARA [PMID 20404010, 24802182]; PPARG [PMID 24802182, 32623698]; RBP4 [PMID 24802182, 31228551]; RETN [PMID 14671216, 24802182]; RNASEL [PMID 24651439, 24802182]; SGK2 [PMID 24204015, 24802182].
COL6A1 has its state changed by SLC2A1 [PMID 21265952, 23615963, 24802182]; SLC5A1 [PMID 23927891, 24802182]; TNF [PMID 7956951, 20943792, 24802182]; YWHAZ [PMID 24802182, 35945655].
COL6A1 is affected by (-)-epigallocatechin 3-gallate [PMID 22079256]; 17beta-estradiol [PMID 19484750, 23019147, 30165855]; 2,3,7,8-tetrachlorodibenzodioxine [PMID 12377990, 16120747]; 3-Nitrobenzanthrone [PMID 34036453]; 3-isobutyl-1-methyl-7H-xanthine [PMID 28628672]; 4,4'-sulfonyldiphenol [PMID 28628672, 31601247, 34186270]; 9-cis-retinoic acid [PMID 15982314]; Bisphenol B [PMID 34186270]; Copper [PMID 30911355]; Glucose [PMID 24802182]; Resveratrol [PMID 24802182]; Rosiglitazone [PMID 19556978]; Tanshinone I [PMID 15849732]; Y-27632 [PMID 30682444]; all-trans-4-oxoretinoic acid [PMID 15982314]; all-trans-retinoic acid [PMID 15982314, 33167477]; aristolochic acid A [PMID 33212167]; atrazine [PMID 22378314]; azelastine [PMID 8919039]; benzo[a]pyrene [PMID 27901495]; bisphenol A [PMID 28628672, 31266599, 31601247, 34186270]; bisphenol F [PMID 34186270]; cadmium atom [PMID 29741670]; cadmium dichloride [PMID 24527689]; chelator [PMID 30911355].
COL6A1 is affected by cisplatin [PMID 27392435]; copper(II) sulfate [PMID 19549813]; cyclosporin A [PMID 20106945]; dexamethasone [PMID 28628672]; dorsomorphin [PMID 27188386]; doxorubicin [PMID 29803840]; entinostat [PMID 26272509, 27188386]; fulvestrant [PMID 31601247]; genistein [PMID 23019147]; indometacin [PMID 28628672]; ionomycin [PMID 15477007]; irinotecan [PMID 15956246]; isotretinoin [PMID 15982314, 20436886]; ivermectin [PMID 32959892]; methylparaben [PMID 28382686]; ochratoxin A [PMID 29098329]; paclitaxel [PMID 19682730]; panobinostat [PMID 26272509, 27188386]; phenytoin [PMID 8224229, 14741686]; phorbol 13-acetate 12-myristate [PMID 15477007]; potassium chromate [PMID 22079256]; progesterone [PMID 18070364]; pyrrolidine dithiocarbamate [PMID 15477007]; selenomethionine [PMID 17222674]; selenomethylselenocysteine [PMID 18514395].
COL6A1 is affected by sunitinib [PMID 31533062]; tert-butyl hydroperoxide [PMID 15336504]; testosterone enanthate [PMID 17440010]; trichostatin A [PMID 24935251, 26272509, 27188386]; urethane [PMID 28818685]; valproic acid [PMID 24935251, 25979313, 29154799].